Organism: Homo sapiens
Source: UniProt location, location

Members (49):
1. ACD, ATF7, ATRX, CTC1, DCLRE1B, DHX36, EID3, H2BW1, HMBOX1, KASH5, LRWD1, MAJIN, MRE11, NBN, NSMCE1, NSMCE2, NSMCE3, NSMCE4A, PINX1, POT1, RAD50, RAD51AP1, RAD51D, RBBP4, RIF1, RNF8, SETX, SIRT6, SMC5, SMC6, SMG6, STN1, TELO2, TEN1, TEP1, TERB1, TERB2, TERF1, TERF2, TERF2IP, TERT, TINF2, TNKS, TNKS2, TRIOBP, WRAP53, ZBTB48, ZNF827, ZSCAN4

Category: Telomere